Category: Sinusitis
Organism: Homo sapiens
Source: DisGeNet, disease

Members (6):
- AZGP1, CFTR, IL13, MET, PIP, PPP1R9B